Possible Homo sapiens genes, matched automatically to the figure's text: AKT2, AKT1, SERPINA12, PIK3R5, BAD, AKT3, PIK3R6, PIK3CA, PIK3R4, HSPA5, PIK3R3, PIK3CB, PIK3CD, PIK3CG

Caption: . Anti-apoptotic pathway of vaspin in vascular cells.
Paper: Screening and Risk Assessment of Coronary Artery Disease in Patients With Type 2 Diabetes: An Updated Review. ALEXANDROS PATSOURAS, et al. In Vivo. 2019 Jul-Aug;33(4):1039-1049. PMC6689353, F2
Pathway figure: Screening and Risk Assessment of Coronary Artery Disease in Patients With Type 2 Diabetes: An Updated Review
